Cabergoline
organism not stated, Comparative Toxicogenomics Database, MeSH D000077465

Cabergoline binds to protein:
- DRD1 (PMID 16982285)

Cabergoline results in increased activity of protein:
- HTR2B (PMID 18251828)

Interactions in context:
- Cabergoline binds to and results in increased activity of DRD2 protein (PMID 14673879, 17992687, 18638507)
- Cabergoline binds to and results in increased activity of HTR2B protein (PMID 17202450, 17706566)
